Casini2022 - Methanothermobacter marburgensis Marburg (BioModels MODEL2211290003): Amino Acids (Threonine)
Organism: Methanothermobacter marburgensis str. Marburg
4 reactions and 3 genes.

1. ThrB: Threonine kinase/Homoserine kinase (HSK), EC 2.7.1.39
   ATP + L-Homoserine => ADP + Intracellular proton, H+_c + O-Phospho-L-homoserine  (cytosol)
   KEGG R01771

2. ThrC: Threonine synthase (THRS), EC 4.2.3.1
   water + O-Phospho-L-homoserine <=> Phosphate + L-Threonine  (cytosol)
   Genes: ISG34_03495
   KEGG R01466

3. Sua5: Threonylcarbamoyl-AMP synthase (SUA5), EC 2.7.7.87
   L-Threonine + Bicarbonate + ATP => Intracellular proton, H+_c + L-Threonylcarbamoyladenylate, L-Threonylcarbamoyl-AMP, TC-AMP + Diphosphate + water  (cytosol)
   Genes: ISG34_01335
   KEGG R10463

4. tRNA threonylcarbamoyladenosine biosynthesis (TCADES), EC 2.3.1.234
   Adenine + L-Threonylcarbamoyladenylate, L-Threonylcarbamoyl-AMP, TC-AMP => AMP + N6-L-threonylcarbamoyladenine37 in tRNA (without tRNA) + Intracellular proton, H+_c  (cytosol)
   Genes: ISG34_00065
   KEGG R10648

Genes: ISG34_03495, ISG34_01335, ISG34_00065